EC 2.7.7.6: DNA-directed RNA polymerase (BRENDA) (part 6 of 10)
Reaction: nucleoside triphosphate + RNAn = diphosphate + RNAn+1

Protein in Thermus aquaticus: studied in [Grohmann 2009, Svetlov 2009, Agarwal 2008, Garro 2015]
Natural substrates and products in Thermus aquaticus: RNAP function through the transcription cycle with initiation/re-initiation, elongation, and termination, detailed overview [Grohmann 2009]; multi-subunit DNA-dependent RNA polymerases synthesize RNA molecules thousands of nucleotides long. The reiterative reaction of nucleotide condensation occurs at rates of tens of nucleotides per second, invariably linked to the translocation of the enzyme along the DNA template, or threading of the DNA and the nascent RNA molecule through the enzyme. Reiteration of the nucleotide addition/translocation cycle without dissociation from the DNA and RNA requires both isomorphic and metamorphic conformational flexibility of a magnitude substantial enough to accommodate the requisite molecular motions [Svetlov 2009]
Substrates and products in Thermus aquaticus: RNAP adds nucleotides to the 3'-end of the growing RNA and translocates reiteratively, in single nucleotide steps. Translocation mechanism models, concerning conformational changes, allosteric effects and isomerization, and model evaluation, overview [Svetlov 2009]
Metals and ions in Thermus aquaticus: Mg2+ (facilitates RNA polymerization) [Grohmann 2009]
Inhibitors (-) in Thermus aquaticus: (S)-2-((1-amino-1-oxo-3-phenylpropan-2-ylamino)methyl)-3-(4-amino phenoxy)-5-methoxy phenyl acetate [Agarwal 2008]; (S)-2-((1-amino-1-oxo-3-phenylpropan-2-ylamino)methyl)-5-methoxy-3-(4-nitrophenoxy)phenyl acetate [Agarwal 2008]; (S)-2-((1-amino-3-(4-hydroxyphenyl)-1-oxopropan-2-ylamino)methyl)-3-(4-aminophenoxy)-5-methoxyphenyl acetate [Agarwal 2008]; (S)-2-((1-amino-3-(4-hydroxyphenyl)-1-oxopropan-2-ylamino)methyl)-5-methoxy-3-(4-nitrophenoxy)phenyl acetate [Agarwal 2008]; 1,3-dimethoxy-5-(4-nitrophenoxy) benzene [Agarwal 2008]; 2,4-dimethoxy-6-(4-nitrophenoxy) benzaldehyde [Agarwal 2008]; 2-([[(1S)-2-amino-1-(4-hydroxybenzyl)-2-oxoethyl]amino]methyl)-5-methoxy-3-(4-nitrophenoxy)phenyl acetate [Agarwal 2008]; 2-acetyl-3-hydroxy-5-methoxyphenyl acetate [Agarwal 2008]; 2-acetyl-5-methoxy-3-(4-nitrophenoxy)phenyl acetate [Agarwal 2008]; 2-formyl-5-methoxy-3-(4-nitrophenoxy)phenyl acetate [Agarwal 2008]; 2-hydroxy-4-methoxy-6-(4-nitrophenoxy) benzaldehyde [Agarwal 2008]; 4-[2-([[(1S)-2-amino-1-(4-hydroxybenzyl)ethyl]amino]methyl)-5-methoxy-3-(2-oxopropyl)benzyl]benzaldehyde [Agarwal 2008]; structure-based design of inhibitors with rifampicin as template, inhibitory potencies and binding mechanism via specific hydrogen-bonding sites involving residues Q390, F394, R405, Q567 and Q633, overview [Agarwal 2008]; 6,10,6'-tri-O-tert-butyldimethylsilyl-6-epi-catalpol [Garro 2015]; per-O-acetyl-verbascoside (compound isolated from aerial part of Buddleja cordobensis Grisebach, most active among the compounds tested) [Garro 2015]
IC50 in Thermus aquaticus: 0.0012 mM for per-O-acetyl-verbascoside (pH 8.3, 72°C) [Garro 2015]; 0.0056 mM for 6,10,6'-tri-O-tert-butyldimethylsilyl-6-epi-catalpol (pH 8.3, 72°C) [Garro 2015]
Function in Thermus aquaticus: malfunction (reverse translocation, i.e. backtracking, by a distance of one or more nucleotides disrupts the configuration of the catalytic center, leading to a temporary, spontaneously resolved, halt of the RNAP, called pausing, or to a transition into an irreversible arrested state. The latter can be restored to functionality by the endonucleolytic cleavage of the RNA or by pushing the backtracked complex from behind. Non-backtracked paused complexes are also described for bacterial RNAPs, where addition of the incoming NTP is hindered owing to isomerization of the active site into an inactive conformation) [Svetlov 2009]
Source tissue in Thermus aquaticus: commercial preparation [Garro 2015]
Subunits in Thermus aquaticus: the bacterial RNAP uses a homodimeric assembly platform [Grohmann 2009]; oligomer (alpha2betabeta'omega structure and modeling of the multi-subunit enzyme complex, RNAP subunits can be divided into three groups concerned with catalysis, assembly of the catalytic subunits and auxiliary functions, overview) [Grohmann 2009]; conformational plasticity of the active center and importance of the bridge helix structure for enzyme activity, overview [Svetlov 2009]
Crystal structure in Thermus aquaticus: crystal structure of the core enzyme at 3.3 A resolution [Svetlov 2009]
Names used in Thermus aquaticus: RNA polymerase [Grohmann 2009, Svetlov 2009, Agarwal 2008]; RNAP [Grohmann 2009, Svetlov 2009, Agarwal 2008]; DNA-dependent RNA polymerase [Svetlov 2009]; Taq polymerase [Garro 2015]

Protein in Pisum sativum: studied in [Rajasekhar 1991, Boyer 1998]
Substrates and products in Pisum sativum: nucleoside triphosphate + RNAn -> diphosphate + RNAn+1 (the enzyme requires DNA as template) [Rajasekhar 1991, Boyer 1998]; GTP + RNAn -> diphosphate + RNAn+1 [Boyer 1998]
Metals and ions in Pisum sativum: KCl (maximal activity at 2 mM KCl) [Boyer 1998]; Mg2+ (maximal activity at 15 mM MgCl2 or MnCl2) [Boyer 1998]; Mn2+ (maximal activity at 15 mM MgCl2 or MnCl2) [Boyer 1998]
Inhibitors (-) in Pisum sativum: (NH4)2SO4 [Boyer 1998]; heparin [Boyer 1998]; Tagetitoxin (50% inhibition at 0.0001 mM. Complete inhibition at 0.01 mM) [Boyer 1998]
KM in Pisum sativum: 0.1 mM for GTP (pH 7.9, 23°C) [Boyer 1998]
Specific activity in Pisum sativum: 0.000343 µmol/min/mg [Rajasekhar 1991]; 0.006 µmol/min/mg [Boyer 1998]
Localisation in Pisum sativum: chloroplast [Rajasekhar 1991, Boyer 1998]
Source tissue in Pisum sativum: leaf [Boyer 1998]
Subunits in Pisum sativum: x * 120000 + x * 110000 + x * 95000 + x * 84000 + x * 81000 + x * 75000 + x * 54000 + x * 51000 + x * 42000 + x * 35000, the 110000 Da polypeptide binds nucleoside triphosphates, the 42000 Da polypeptide cross-reacts with antiserum raised to the plastid endoded rpoA gene product, SDS-PAGE [Boyer 1998]
Molecular weight in Pisum sativum: 35000 Da (x * 120000 + x * 110000 + x * 95000 + x * 84000 + x * 81000 + x * 75000 + x * 54000 + x * 51000 + x * 42000 + x * 35000, the 110000 Da polypeptide binds nucleoside triphosphates, the 42000 Da polypeptide cross-reacts with antiserum raised to the plastid endoded rpoA gene product, SDS-PAGE) [Boyer 1998]; 42000 Da (x * 120000 + x * 110000 + x * 95000 + x * 84000 + x * 81000 + x * 75000 + x * 54000 + x * 51000 + x * 42000 + x * 35000, the 110000 Da polypeptide binds nucleoside triphosphates, the 42000 Da polypeptide cross-reacts with antiserum raised to the plastid endoded rpoA gene product, SDS-PAGE) [Boyer 1998]; 51000 Da (x * 120000 + x * 110000 + x * 95000 + x * 84000 + x * 81000 + x * 75000 + x * 54000 + x * 51000 + x * 42000 + x * 35000, the 110000 Da polypeptide binds nucleoside triphosphates, the 42000 Da polypeptide cross-reacts with antiserum raised to the plastid endoded rpoA gene product, SDS-PAGE) [Boyer 1998]; 54000 Da (x * 120000 + x * 110000 + x * 95000 + x * 84000 + x * 81000 + x * 75000 + x * 54000 + x * 51000 + x * 42000 + x * 35000, the 110000 Da polypeptide binds nucleoside triphosphates, the 42000 Da polypeptide cross-reacts with antiserum raised to the plastid endoded rpoA gene product, SDS-PAGE) [Boyer 1998]; 75000 Da (x * 120000 + x * 110000 + x * 95000 + x * 84000 + x * 81000 + x * 75000 + x * 54000 + x * 51000 + x * 42000 + x * 35000, the 110000 Da polypeptide binds nucleoside triphosphates, the 42000 Da polypeptide cross-reacts with antiserum raised to the plastid endoded rpoA gene product, SDS-PAGE) [Boyer 1998]; 81000 Da (x * 120000 + x * 110000 + x * 95000 + x * 84000 + x * 81000 + x * 75000 + x * 54000 + x * 51000 + x * 42000 + x * 35000, the 110000 Da polypeptide binds nucleoside triphosphates, the 42000 Da polypeptide cross-reacts with antiserum raised to the plastid endoded rpoA gene product, SDS-PAGE) [Boyer 1998]; 84000 Da (x * 120000 + x * 110000 + x * 95000 + x * 84000 + x * 81000 + x * 75000 + x * 54000 + x * 51000 + x * 42000 + x * 35000, the 110000 Da polypeptide binds nucleoside triphosphates, the 42000 Da polypeptide cross-reacts with antiserum raised to the plastid endoded rpoA gene product, SDS-PAGE) [Boyer 1998]; 95000 Da (x * 120000 + x * 110000 + x * 95000 + x * 84000 + x * 81000 + x * 75000 + x * 54000 + x * 51000 + x * 42000 + x * 35000, the 110000 Da polypeptide binds nucleoside triphosphates, the 42000 Da polypeptide cross-reacts with antiserum raised to the plastid endoded rpoA gene product, SDS-PAGE) [Boyer 1998]
Molecular weight in Pisum sativum: 110000 Da (x * 120000 + x * 110000 + x * 95000 + x * 84000 + x * 81000 + x * 75000 + x * 54000 + x * 51000 + x * 42000 + x * 35000, the 110000 Da polypeptide binds nucleoside triphosphates, the 42000 Da polypeptide cross-reacts with antiserum raised to the plastid endoded rpoA gene product, SDS-PAGE) [Boyer 1998]; 120000 Da (x * 120000 + x * 110000 + x * 95000 + x * 84000 + x * 81000 + x * 75000 + x * 54000 + x * 51000 + x * 42000 + x * 35000, the 110000 Da polypeptide binds nucleoside triphosphates, the 42000 Da polypeptide cross-reacts with antiserum raised to the plastid endoded rpoA gene product, SDS-PAGE) [Boyer 1998]; 620000 Da (gel filtration) [Boyer 1998]
pH optimum in Pisum sativum: 7.9 [Boyer 1998]
pH range in Pisum sativum: 7-8.7 (pH 7.0: about 75% of maximal activity, pH 8.7: about 75% of maximal activity) [Boyer 1998]
Temperature optimum in Pisum sativum: 40 °C [Boyer 1998]
Temperature range in Pisum sativum: 30-50 °C (30°C: about 50% of maximal activity, 50°C: about 20% of maximal activity) [Boyer 1998]

Protein in Schizosaccharomyces pombe: studied in [Azuma 1993, Proshkina 2006, Hirata 2009]; rpb1 (P36594) [Spahr 2009]
Substrates and products in Schizosaccharomyces pombe: nucleoside triphosphate + RNAn -> diphosphate + RNAn+1 (the enzyme requires DNA as template) [Azuma 1993]
Metals and ions in Schizosaccharomyces pombe: Iron (RNA polymerase is a member of the iron-sulfur cluster protein family) [Hirata 2009]
Activators (+) in Schizosaccharomyces pombe: the Pol II transcription apparatus requires the transcription factors TBP, TFIIB, TFIIEalpha and TFIIS [Hirata 2009]
Specific activity in Schizosaccharomyces pombe: 0.6 µmol/min/mg [Azuma 1993]
Subunits in Schizosaccharomyces pombe: x * 210000 + x * 150000 + x * 40000 + x * 34000 + x * 33000 + x * 25000 + x * 20000 + x * 16000 + x * 15000 + x * 13500 + x * 13000, the enzyme contains more than eleven polypeptides, SDS-PAGE [Azuma 1993]; oligomer (RNA polymerase III contains seventeen subunits. The Schizosaccharomyces pombe subunits are expressed in Saccharomyces cerevisiae null mutants and tested for growth. Ten core subunits show heterospecific complementation, but the two largest catalytic subunits (Rpc1 and Rpc2) and all five RNA polymerase III-specific subunits (Rpc82, Rpc53, Rpc37, Rpc34 and Rpc31) are non-functional. Three highly conserved RNA polymerase III-specific domains are found in the twelve-subunit core structure. They correspond to the Rpc17-Rpc25 dimer, involved in transcription initiation, to an N-terminal domain of the largest subunit Rpc1 important to anchor Rpc31, Rpc34 and Rpc82, and to a C-terminal domain of Rpc1 that presumably holds Rpc37, Rpc53 and their Rpc11 partner) [Proshkina 2006]; enzyme structure analysis and comparison to the structures of Saccharomyces cerevisiae and human Pol IIs, overview [Spahr 2009]
Molecular weight in Schizosaccharomyces pombe: 13000 Da (x * 210000 + x * 150000 + x * 40000 + x * 34000 + x * 33000 + x * 25000 + x * 20000 + x * 16000 + x * 15000 + x * 13500 + x * 13000, the enzyme contains more than eleven polypeptides, SDS-PAGE) [Azuma 1993]; 13500 Da (x * 210000 + x * 150000 + x * 40000 + x * 34000 + x * 33000 + x * 25000 + x * 20000 + x * 16000 + x * 15000 + x * 13500 + x * 13000, the enzyme contains more than eleven polypeptides, SDS-PAGE) [Azuma 1993]; 15000 Da (x * 210000 + x * 150000 + x * 40000 + x * 34000 + x * 33000 + x * 25000 + x * 20000 + x * 16000 + x * 15000 + x * 13500 + x * 13000, the enzyme contains more than eleven polypeptides, SDS-PAGE) [Azuma 1993]; 16000 Da (x * 210000 + x * 150000 + x * 40000 + x * 34000 + x * 33000 + x * 25000 + x * 20000 + x * 16000 + x * 15000 + x * 13500 + x * 13000, the enzyme contains more than eleven polypeptides, SDS-PAGE) [Azuma 1993]; 20000 Da (x * 210000 + x * 150000 + x * 40000 + x * 34000 + x * 33000 + x * 25000 + x * 20000 + x * 16000 + x * 15000 + x * 13500 + x * 13000, the enzyme contains more than eleven polypeptides, SDS-PAGE) [Azuma 1993]; 25000 Da (x * 210000 + x * 150000 + x * 40000 + x * 34000 + x * 33000 + x * 25000 + x * 20000 + x * 16000 + x * 15000 + x * 13500 + x * 13000, the enzyme contains more than eleven polypeptides, SDS-PAGE) [Azuma 1993]; 33000 Da (x * 210000 + x * 150000 + x * 40000 + x * 34000 + x * 33000 + x * 25000 + x * 20000 + x * 16000 + x * 15000 + x * 13500 + x * 13000, the enzyme contains more than eleven polypeptides, SDS-PAGE) [Azuma 1993]; 34000 Da (x * 210000 + x * 150000 + x * 40000 + x * 34000 + x * 33000 + x * 25000 + x * 20000 + x * 16000 + x * 15000 + x * 13500 + x * 13000, the enzyme contains more than eleven polypeptides, SDS-PAGE) [Azuma 1993]; 40000 Da (x * 210000 + x * 150000 + x * 40000 + x * 34000 + x * 33000 + x * 25000 + x * 20000 + x * 16000 + x * 15000 + x * 13500 + x * 13000, the enzyme contains more than eleven polypeptides, SDS-PAGE) [Azuma 1993]; 150000 Da (x * 210000 + x * 150000 + x * 40000 + x * 34000 + x * 33000 + x * 25000 + x * 20000 + x * 16000 + x * 15000 + x * 13500 + x * 13000, the enzyme contains more than eleven polypeptides, SDS-PAGE) [Azuma 1993]; 210000 Da (x * 210000 + x * 150000 + x * 40000 + x * 34000 + x * 33000 + x * 25000 + x * 20000 + x * 16000 + x * 15000 + x * 13500 + x * 13000, the enzyme contains more than eleven polypeptides, SDS-PAGE) [Azuma 1993]
Crystal structure in Schizosaccharomyces pombe: Pol II in complex with transcription factor TFIIB, sessile drop-vapor diffusion method, 11 mg/ml protein in 10 mM Tris-HCl, pH 7.5, 25 mM KCl, 0.1 mM EDTA, 0.001 mM ZnCl2, 10 mM DTT, and 14.2 mM pentaethyleneglycol monooctyl ether, is mixed with an equal volume of reservoir solution containing 50 mM MES, pH 6.3, 300 mM ammonium acetate, 5-6.5% w/v PEG 4000, and 10 mM DTT, 9 days at 16°C, crystals are crushed and microseeded into a fresh drop prepared as before except with MES, pH 6.6, and 3.6% PEG 4000. After several rounds of microseeding, long rod-shaped crystals are obtained, cryoprotection by 15-30% glycerol, X-ray difraction structure determination and analysis at 3.65 A resolution. molecular modelling [Spahr 2009]
Cloning in Schizosaccharomyces pombe: subunit 3 gene, rpb3 [Azuma 1993]; expression in Saccharomyces cerevisiae [Proshkina 2006]
Purification in Schizosaccharomyces pombe: RNA polymerase II [Azuma 1993]
Names used in Schizosaccharomyces pombe: DNA-dependent RNA polymerase III [Proshkina 2006]; RNA polymerase is a member of the iron-sulfur cluster protein family [Hirata 2009]; Pol II [Hirata 2009, Spahr 2009]; RNA polymerase [Hirata 2009]; RNAP [Hirata 2009]; RNA polymerase II [Spahr 2009]

Protein in Rattus norvegicus: studied in [Weaver 1971, Jacob 1973, Tornaletti 2003, Ayguen 2009, Ignacak 2009]
Substrates and products in Rattus norvegicus: nucleoside triphosphate + RNAn -> diphosphate + RNAn+1 (the enzyme requires DNA as template) [Weaver 1971, Jacob 1973, Tornaletti 2003]; nucleoside triphosphate + RNAn -> diphosphate + RNAn+1 (in vitro transcription reactions with ATP, CTP, GTP, UTP, and oligo(dC)-tailed DNA template derived from pAd-GR220) [Ayguen 2009]
Metals and ions in Rattus norvegicus: K+ [Ayguen 2009]; Mg2+ [Ayguen 2009]
Inhibitors (-) in Rattus norvegicus: cisplatin (a single cisplatin 1,2-d(CG) intrastrand cross-link or a single cisplatin 1,3-d(GTG) intrastrand cross-link is a strong block to the enzyme. The efficiency of the block at a cisplatin 1,2-d(GG) intrastrand cross-link is similar in several different nucleotide sequence contexts. Some blockage is also observed when the single cisplatin 1,3-d(GTG) intrastrand cross-link is located in the non-transcribed strand. Cisplatin-induced lesions in the transcribed DNA strand constitute a strong physical barrier to RNA polymerase progression) [Tornaletti 2003]; no inhibition of RNA transcription by RECQL5 helicase-deficient point mutant RECQL5D157A, and another human RECQ family helicase, RECQL1 [Ayguen 2009]; RECQL5 (a DNA helicase of the RECQ family, directly inhibits RNA polymerase II. It RECQL5 inhibits both initiation and elongation in transcription assays reconstituted with highly purified general transcription factors and RNAPII, RECQL5 helicase activity is not required for inhibition) [Ayguen 2009]
Specific activity in Rattus norvegicus: 0.05 µmol/min/mg [Weaver 1971]
Localisation in Rattus norvegicus: nucleolus [Jacob 1973]; nucleus [Jacob 1973, Ayguen 2009, Ignacak 2009]
Source tissue in Rattus norvegicus: liver [Weaver 1971, Tornaletti 2003, Ayguen 2009]; PC-12 cell [Ignacak 2009]
Post-translational modification in Rattus norvegicus: several posttranslational modifications of the large subunit of RNA polymerase II, Rpb1, including hydroxylation of Pro1465, nondegradative ubiquitylation of RNA Pol II, and phosphorylation of Ser5. Induction of Rpb1 hydroxylation, phosphorylation, and ubiquitylation requires the presence of the von Hippel-Lindau protein, overview [Ignacak 2009]; phosphoprotein (RNA Pol II phosphorylation at Ser5 within the C-terminal domain) [Ignacak 2009]; ubiquitination (nondegradative ubiquitylation of RNA Pol II subunit Rpb1) [Ignacak 2009]
pH optimum in Rattus norvegicus: 7.9 (assay at) [Ayguen 2009]
Temperature optimum in Rattus norvegicus: 30 °C (assay at) [Ayguen 2009]
Stability in Rattus norvegicus: nucleolar enzyme appears to be less stable than the nucleoplasmic enzyme, particularly in the presence of salt [Weaver 1971]
Names used in Rattus norvegicus: RNA polymerase II [Ayguen 2009, Ignacak 2009]; RNAPII [Ayguen 2009]

Protein in Mycolicibacterium smegmatis: studied in [China 2010]; rpoA (A0QSL8), rpoB (P60281), rpoC (A0QS66), rpoZ (A0QWT1), sigA (A0QW02) (rpoA (A0QSL8), rpoB (P60281), rpoC (A0QS66), rpoZ (A0QWT1): A0QSL8: rpoA, subunit alpha, P60281: rpoB, subunit beta, A0QS66: rpoC, subunit beta', A0QWT1: rpoZ, subunit omega; rpoB (P60281), rpoC (A0QS66), rpoA (A0QSL8), rpoZ (A0QWT1), sigA (A0QW02): P60281: beta subunit, A0QS66: beta' subunit, A0QSL8: alpha subunit, A0QWT1: omega subunit, A0QW02: sigma factor The RNAP catalytic core consists of 2 alpha, 1 beta, 1 beta' and 1 omega subunit. When a sigma factor is associated with the core the holoenzyme is formed, which can initiate transcription) [Lilic 2020]
Substrates and products in Mycolicibacterium smegmatis: the RNAP purified from exponential phase shows low promoter specificity in promoter-polymerase interaction studies due to the presence of a large number of sigma factors during exponential phase and under-representation of sigma A required for house-keeping transcription [China 2010]; nucleoside triphosphate + RNAn -> diphosphate + RNAn+1 (in vitro transcription with calf thymus DNA as template) [China 2010]
Metals and ions in Mycolicibacterium smegmatis: Mg2+ [China 2010]
Activators (+) in Mycolicibacterium smegmatis: sigma factor (required for activity) [China 2010]
Inhibitors (-) in Mycolicibacterium smegmatis: rifampicin [China 2010, Lilic 2020]; sorangicin A (inhibits the wild-type and mutant (S447/S456L) RNA polymerase through different mechanisms. It has a better pharmacokinetic profile than rifampicin, making it a suitable starting molecule to design drugs to be used for the treatment of tuberculosis patients with comorbidities who require multiple medications; the inhibitor binds in the Rif-binding pocket of RNA. It inhibits inhibits the wild-type enzyme (RNAP) by a similar mechanism as rifampicin by preventing the translocation of very short RNAs. It inhibits the RifR S456L enzyme at an earlier step, preventing the transition of a partially unwound promoter DNA intermediate to the fully opened DNA and blocking the template-strand DNA from reaching the active site in the RNAP catalytic center) [Lilic 2020]
IC50 in Mycolicibacterium smegmatis: 0.000005 mM for sorangicin A (pH 7.9, 37°C) [Lilic 2020]; 0.000008 mM for rifampicin (pH 7.9, 37°C) [Lilic 2020]; 0.005 mM for rifampicin (pH and temperature not specified in the publication) [Lilic 2020]; 0.008 mM for sorangicin A (pH and temperature not specified in the publication) [Lilic 2020]
Function in Mycolicibacterium smegmatis: drug target (sorangicin A inhibits the wild-type and mutant RNA polymerase through different mechanisms. It has a better pharmacokinetic profile than rifampicin, making it a suitable starting molecule to design drugs to be used for the treatment of tuberculosis patients with comorbidities who require multiple medications) [Lilic 2020]
pH optimum in Mycolicibacterium smegmatis: 8 (assay at) [China 2010]
Temperature optimum in Mycolicibacterium smegmatis: 37 °C (assay at) [China 2010]
Crystal structure in Mycolicibacterium smegmatis: hanging drop vapor diffusion [Lilic 2020]
Purification in Mycolicibacterium smegmatis: RNAP rom Mycobacterium smegmatis from exponential phase [China 2010]
Names used in Mycolicibacterium smegmatis: RNA polymerase [China 2010]; RNAP [China 2010, Lilic 2020]; rifampicin-resistant RNA polymerase [Lilic 2020]

Protein in Vectrevirus K1E: 7 (Q2WC24) (gene k1ep) [Stammen 2010]
Substrates and products in Vectrevirus K1E: rNTP + RNAn -> diphosphate + RNAn+1 [Stammen 2010]
Metals and ions in Vectrevirus K1E: Mg2+ (essentially required, best at 10 mM) [Stammen 2010]
Activators (+) in Vectrevirus K1E: spermidine [Stammen 2010]
Specific activity in Vectrevirus K1E: 4600 µmol/min/mg (purified recombinant His6-tagged enzyme, pH 7.9, 37°C) [Stammen 2010]
Subunits in Vectrevirus K1E: monomer (1 * 100000, SDS-PAGE) [Stammen 2010]
Molecular weight in Vectrevirus K1E: 100000 Da (1 * 100000, SDS-PAGE) [Stammen 2010]
pH optimum in Vectrevirus K1E: 7.9 [Stammen 2010]
pH range in Vectrevirus K1E: 7.5-9 (80% of maximall activity within this range) [Stammen 2010]
Temperature optimum in Vectrevirus K1E: 37-40 °C [Stammen 2010]
Temperature range in Vectrevirus K1E: 25-50 °C (activity range, profile, overview) [Stammen 2010]
Thermal stability in Vectrevirus K1E: 25 °C (half-life time of K1E RNAP stored in buffer containing 20 mM Na3PO4, 100 mM NaCl, pH 7.7, 1 mM EDTA, 10 mM DTT, and 0.1% Triton X-100, supplemented with 50% glycerol, is 87 h) [Stammen 2010]; 50 °C (half-life time of the K1E RNAP is 16.5 sec) [Stammen 2010]
Cloning in Vectrevirus K1E: gene k1ep, expression of His6-tagged K1E in Escherichia coli strain bL21(DE3), recombinant expression of K1E RNA polymerase in Bacillus megaterium strain MS941, a nprM deletion mutant of DSM319, using K1E promoters or SP6 promoter and a PEG-mediated transformation, method development and evaluation. The T7 RNAP promoter is not recognized at all [Stammen 2010]
Purification in Vectrevirus K1E: recombinant His6-tagged K1E from Escherichia coli strain BL21(DE3) by nickel affinity chromatgraphy, dialysis and ultrafiltration [Stammen 2010]
Names used in Vectrevirus K1E: DNA-dependent RNA polymerase [Stammen 2010]; DNA-dependent RNAP [Stammen 2010]; K1E RNAP [Stammen 2010]; RNAP [Stammen 2010]

Protein in Microchaete diplosiphon: studied in [Borbely 1988]
Substrates and products in Microchaete diplosiphon: nucleoside triphosphate + RNAn -> diphosphate + RNAn+1 (the enzyme requires DNA as template) [Borbely 1988]
Metals and ions in Microchaete diplosiphon: Mg2+ (30 mM Mg2+ or 5 mM Mn2+ work equally well for maximal activity) [Borbely 1988]; Mn2+ (30 mM Mg2+ or 5 mM Mn2+ work equally well for maximal activity) [Borbely 1988]
Subunits in Microchaete diplosiphon: x * 171000 + x * 124000 + x * 66000 + x * 52000 + x * 41000, SDS-PAGE [Borbely 1988]; x * 161000 + x * 134000 + x * 72000 + x * 41000 + x * 91000, SDS-PAGE [Borbely 1988]
Molecular weight in Microchaete diplosiphon: 41000 Da (x * 171000 + x * 124000 + x * 66000 + x * 52000 + x * 41000, SDS-PAGE) [Borbely 1988]; 41000 Da (x * 161000 + x * 134000 + x * 72000 + x * 41000 + x * 91000, SDS-PAGE) [Borbely 1988]; 52000 Da (x * 171000 + x * 124000 + x * 66000 + x * 52000 + x * 41000, SDS-PAGE) [Borbely 1988]; 66000 Da (x * 171000 + x * 124000 + x * 66000 + x * 52000 + x * 41000, SDS-PAGE) [Borbely 1988]; 72000 Da (x * 161000 + x * 134000 + x * 72000 + x * 41000 + x * 91000, SDS-PAGE) [Borbely 1988]; 91000 Da (x * 161000 + x * 134000 + x * 72000 + x * 41000 + x * 91000, SDS-PAGE) [Borbely 1988]; 124000 Da (x * 171000 + x * 124000 + x * 66000 + x * 52000 + x * 41000, SDS-PAGE) [Borbely 1988]; 134000 Da (x * 161000 + x * 134000 + x * 72000 + x * 41000 + x * 91000, SDS-PAGE) [Borbely 1988]; 161000 Da (x * 161000 + x * 134000 + x * 72000 + x * 41000 + x * 91000, SDS-PAGE) [Borbely 1988]; 171000 Da (x * 171000 + x * 124000 + x * 66000 + x * 52000 + x * 41000, SDS-PAGE) [Borbely 1988]
Stability in Microchaete diplosiphon: enzyme shows an extreme instability in the presence of salts [Borbely 1988]

Protein in Bacillus subtilis: studied in [Helmann 2009, Yang 2008, Raindlova 2016]
Natural substrates and products in Bacillus subtilis: nucleoside triphosphate + RNAn -> diphosphate + RNAn+1 (RNAP is an exceptionally complex enzyme that can be thought of as the engine of gene expression, synthesis of RNA transcripts of many thousands of nucleotides without dissociation. Energy, in the form of nucleoside triphosphates, fuels the synthesis of an RNA polymer complementary to specific regions of the DNA template. Like all macromolecular synthesis, RNA synthesis can be divided into three general phases: initiation, elongation, and termination. Importantly, each of these phases can be a target of regulation. Promoter recognition, binding at the extended promoter recognition region, and transcript initiation, RNAP prefers to initiate transcription within a narrow window located between 6 and 9 bp downstream of the -10 element, promoter clearance and elongation, termination and recycling, mechanisms and regulation , overview. The process of start site selection can be governed by the availability of either the +1 or the +2 NTP, depending on the promoter) [Helmann 2009]; nucleoside triphosphate + RNAn -> diphosphate + RNAn+1 [Yang 2008, Raindlova 2016]
Substrates and products in Bacillus subtilis: nucleoside triphosphate + RNAn -> diphosphate + RNAn+1 [Helmann 2009]; nucleoside triphosphate + RNAn -> diphosphate + RNAn+1 (DNA templates containing smaller base modifications in 2'-deoxyribonucleoside triphosphates (H, Me in 7-deazapurines) are perfectly tolerated whereas bulky modifications (Ph at any nucleobase) and uracil blocked transcription. Some middle-sized modifications (vinyl or ethynyl) are partly tolerated. In all cases where the transcription proceeds, full length RNA product with correct sequence is obtained indicating that the modifications of the template are not mutagenic and the inhibition is probably at the stage of initiation) [Raindlova 2016]
Metals and ions in Bacillus subtilis: Mg2+ [Yang 2008]
Activators (+) in Bacillus subtilis: interaction of elongation factors with RNAP, such as NusG and RfaH, affects the frequency and duration of pausing during transcription [Helmann 2009]; Rho (in response to the Rho termination factor, RNA synthesis ceases and the completed transcript is released) [Helmann 2009]; sigma factor (a dissociable specificity sigma factor, regulated by factors such as anti-sigma factors, which can sequester sigma factors and prevent core association, and possibly by factors that enhance sigma-core association) [Helmann 2009]
Function in Bacillus subtilis: physiological function (RNAP is an exceptionally complex enzyme that can be thought of as the engine of gene expression) [Helmann 2009]
Subunits in Bacillus subtilis: multimer (bacterial RNAP is a multisubunit enzyme and consists of a core polymerase containing the beta, beta' , and two alpha subunits, together with one or more omega subunits, and a dissociable specificity factor sigma) [Helmann 2009]
pH optimum in Bacillus subtilis: 7.9 (assay at) [Yang 2008]
Temperature optimum in Bacillus subtilis: 37 °C (assay at) [Yang 2008]
Cloning in Bacillus subtilis: gene rpoA, recombinant expression of the C-terminally His9-tagged enzyme in Escherichia coli B834 (DE3) cells, subcloning in Escherichia coli strain DH5alpha [Yang 2008]
Purification in Bacillus subtilis: recombinant C-terminally His9-tagged enzyme to 90% purity by nickel affinity chromatography [Yang 2008]
Names used in Bacillus subtilis: RNA polymerase [Helmann 2009, Yang 2008]; RNAP [Helmann 2009, Raindlova 2016]

References:
[Weaver 1971] Weaver, R.F.; Blatti, S.P.; Rutter, W.J. Molecular structures of DNA-dependent RNA polymerases (II) from calf thymus and rat liver (1971), Proc. Natl. Acad. Sci. USA, 68, 2994-2999.
[Jacob 1973] Jacob, S.T. Mammalian RNA polymerases (1973), Prog. Nucleic Acid Res. Mol. Biol., 13, 93-126.
[Borbely 1988] Borbely, G.; Schneider, G.J. Cyanobacterial DNA-dependent RNA polymerase (1988), Methods Enzymol., 167, 592-599.
[Rajasekhar 1991] Rajasekhar, V.K.; Sun, E.; Meeker, R.; Wu, B.W.; Tewari, K.T. Highly purified pea chloroplast RNA polymerase transcribes both rRNA and mRNA genes (1991), Eur. J. Biochem., 195, 215-228.
[Azuma 1993] Azuma, Y.; Yamagishi, M.; Ishihama, A. Subunits of the Schizosaccharomyces pombe RNA polymerase II: enzyme purification and structure of the subunit 3 gene (1993), Nucleic Acids Res., 21, 3749-3754.
[Boyer 1998] Boyer, A.S.; Hallick, R.B. Purification and characterization of a soluble DNA-dependent chloroplast RNA polymerase from Pisum sativum (1998), Plant Sci., 137, 13-32.
[Tornaletti 2003] Tornaletti, S.; Patrick, S.M.; Turchi, J.J.; Hanawalt, P.C. Behavior of T7 RNA polymerase and Mammalian RNA polymerase II at site-specific cisplatin adducts in the template DNA (2003), J. Biol. Chem., 278, 35791-35797.
[Proshkina 2006] Proshkina, G.M.; Shematorova, E.K.; Proshkin, S.A.; Zaros, C.; Thuriaux, P.; Shpakovski, G.V. Ancient origin, functional conservation and fast evolution of DNA-dependent RNA polymerase III (2006), Nucleic Acids Res., 34, 3615-3624.
[Grohmann 2009] Grohmann, D.; Hirtreiter, A.; Werner, F. Molecular mechanisms of archaeal RNA polymerase (2009), Biochem. Soc. Trans., 37, 12-17.
[Svetlov 2009] Svetlov, V.; Nudler, E. Macromolecular micromovements: how RNA polymerase translocates (2009), Curr. Opin. Struct. Biol., 19, 701-707.
[Hirata 2009] Hirata, A.; Murakami, K.S. Archaeal RNA polymerase (2009), Curr. Opin. Struct. Biol., 19, 724-731.
[Ayguen 2009] Ayguen, O.; Xu, X.; Liu, Y.; Takahashi, H.; Kong, S.E.; Conaway, R.C.; Conaway, J.W.; Svejstrup, J.Q. Direct inhibition of RNA polymerase II transcription by RECQL5 (2009), J. Biol. Chem., 284, 23197-23203.
[Helmann 2009] Helmann, J.D. RNA polymerase: a nexus of gene regulation (2009), Methods, 47, 1-5.
[Ignacak 2009] Ignacak, M.L.; Harbaugh, S.V.; Dayyat, E.; Row, B.W.; Gozal, D.; Czyzyk-Krzeska, M.F. Intermittent hypoxia regulates RNA polymerase II in hippocampus and prefrontal cortex (2009), Neuroscience, 158, 1436-1445.
[Spahr 2009] Spahr, H.; Calero, G.; Bushnell, D.A.; Kornberg, R.D. Schizosacharomyces pombe RNA polymerase II at 3.6-A resolution (2009), Proc. Natl. Acad. Sci. USA, 106, 9185-9190.
[Yang 2008] Yang, X.; Lewis, P.J. Overproduction and purification of recombinant Bacillus subtilis RNA polymerase (2008), Protein Expr. Purif., 59, 86-93.
[China 2010] China, A.; Nagaraja, V. Purification of RNA polymerase from mycobacteria for optimized promoter-polymerase interactions (2010), Protein Expr. Purif., 69, 235-242.
[Agarwal 2008] Agarwal, A.; Johnson, A.; Fishwick, C. Synthesis of de novo designed small-molecule inhibitors of bacterial RNA polymerase (2008), Tetrahedron, 64, 10049-10054.
[Stammen 2010] Stammen, S.; Schuller, F.; Dietrich, S.; Gamer, M.; Biedendieck, R.; Jahn, D. Application of Escherichia coli phage K1E DNA-dependent RNA polymerase for in vitro RNA synthesis and in vivo protein production in Bacillus megaterium (2010), Appl. Microbiol. Biotechnol., 88, 529-539.
[Garro 2015] Garro, H.A.; Garcia, C.; Martin, V.S.; Tonn, C.E.; Pungitore, C.R. A new iridoid, verbascoside and derivatives with inhibitory activity against Taq DNA polymerase (2015), Bioorg. Med. Chem. Lett., 25, 914-918.
[Raindlova 2016] Raindlova, V.; Janouskova, M.; Slavickova, M.; Perlikova, P.; Bohacova, S.; Milisavljevic, N.; Sanderova, H.; Benda, M.; Barvik, I.; Krasny, L.; Hocek, M. Influence of major-groove chemical modifications of DNA on transcription by bacterial RNA polymerases (2016), Nucleic Acids Res., 44, 3000-3012 .
[Lilic 2020] Lilic, M.; Chen, J.; Boyaci, H.; Braffman, N.; Hubin, E.A.; Herrmann, J.; Mueller, R.; Mooney, R.; Landick, R.; Darst, S.A.; Campbell, E.A. The antibiotic sorangicin A inhibits promoter DNA unwinding in a Mycobacterium tuberculosis rifampicin-resistant RNA polymerase (2020), Proc. Natl. Acad. Sci. USA, 117, 30423-30432 .